# CDX1 (caudal type homeobox 1)

Organism: Homo sapiens
Source: TRRUST v2
Content: regulatory links found by sentence-based text mining and checked by hand

Activated targets (3):
- PCNA (proliferating cell nuclear antigen): PMID 11743638
- PPARG (peroxisome proliferator activated receptor gamma): PMID 19059241
- PTGS2 (prostaglandin-endoperoxide synthase 2): PMID 21613300

Targets, direction not stated (5):
- KRT20 (keratin 20): PMID 19188603
- DSC2 (desmocollin 2): PMID 18819935
- POSTN (periostin): PMID 22215184
- IRF2BP2 (interferon regulatory factor 2 binding protein 2): PMID 23185413
- TBP (TATA-box binding protein): PMID 17158164
